Relations of Homo sapiens NEFH in Comparative Toxicogenomics Database, through Pathway Commons
This database curates links between chemicals and genes. Its gene-to-gene pairs are inferred by rule, often only because both genes are linked to the same chemical, so the cited papers may not show a direct effect.

NEFH has its expression controlled by ESR2 [PMID 20404318]; NOG [PMID 27188386]; PPARA [PMID 19710929].
NEFH is affected by 1-chloro-2,4-dinitrobenzene; 17beta-estradiol [PMID 14699072, 20404318]; 3,3',4,4',5-pentachlorobiphenyl [PMID 23146750]; 3-methyladenine [PMID 23743148]; 5-aza-2'-deoxycytidine [PMID 17145863, 21095227]; 9-cis-retinoic acid [PMID 23500671]; Arsenic [PMID 17553662]; CGP 52608 [PMID 28238834]; Copper [PMID 24690739]; FR900359 [PMID 37730182]; Mipafox [PMID 27939611]; Resveratrol [PMID 23651583]; T-2 toxin [PMID 34581912]; Tryptanthrine [PMID 23500671]; aldicarb [PMID 16256972]; all-trans-retinoic acid [PMID 21934132, 23903816, 31600526, 34742744]; aristolochic acid A [PMID 33212167]; atrazine [PMID 22378314, 25929836]; benzo[a]pyrene [PMID 27901495]; butanal [PMID 26079696]; cannabidiol [PMID 27918106]; carbaryl [PMID 16256972]; cisplatin [PMID 27594783]; copper(II) sulfate [PMID 19549813]; cyfluthrin [PMID 32028016].
NEFH is affected by cypermethrin [PMID 32028016]; deguelin [PMID 33512557]; dimethyl sulfoxide [PMID 22105179]; disulfiram [PMID 24690739]; dorsomorphin [PMID 27188386]; entinostat [PMID 27188386]; hydroquinone [PMID 31256213]; lead(0) [PMID 28903495]; mercury dibromide [PMID 26272509, 27188386]; methylmercury chloride [PMID 28001369]; paraoxon [PMID 27939611]; phenylmercury acetate [PMID 26272509, 27188386]; picoxystrobin [PMID 33512557]; pirinixic acid [PMID 19710929]; poly(ethylene glycol) [PMID 24888373]; progesterone [PMID 18070364]; propanal [PMID 26079696]; rotenone [PMID 33512557]; scopolamine [PMID 22096544]; silicon dioxide [PMID 23806026, 25895662]; sodium arsenite [PMID 19615344]; sunitinib [PMID 31533062]; tamoxifen [PMID 14699072]; thapsigargin [PMID 22378314]; thimerosal [PMID 27188386].
NEFH is affected by trichlorfon [PMID 27939611]; trichostatin A [PMID 24935251]; tunicamycin [PMID 22378314]; valproic acid [PMID 23179753, 24383497, 24935251, 25192806, 25979313, 26272509 and 3 more]; vorinostat [PMID 27188386].
NEFH is in a complex with RORA.